Organism: Escherichia coli K-12
EC: 1.1.1.-; 1.1.1.298
Copies in the complex: 4

Function:
Involved in oxidoreductase activity. Catalyzes the NADP-dependent oxidation of L-allo- threonine to L-2-amino-3-keto-butyrate, which is spontaneously decarboxylated into aminoacetone. Also acts on L-serine, D-serine, D-threonine, D-3-hydroxyisobutyrate, L-3-hydroxyisobutyrate, D- glycerate and L-glycerate.

Reactions catalysed:
2-Aminomalonate semialdehyde + NADPH + Hydrogen Ion <=> NADP + L-Serine
Malonic semialdehyde + NADPH + Hydrogen Ion => Hydroxypropionic acid + NADP

Enzyme or complex: 3-hydroxy acid dehydrogenase (NADP-dependent L-serine/L-allo-threonine dehydrogenase ydfG, ydfG, UniProt P39831)